Pathway figure: Cardiac substrate utilization and ATP production pathways
Paper: Energy metabolism in cardiovascular diseases: unlocking the hidden powerhouse of cardiac pathophysiology. Li Chen, et al. Front Endocrinol (Lausanne). 2025;16(NA). PMC12176563, F1
Candidate Homo sapiens genes, from OCR of the figure and alias matching: CD36, CMA1, SLC16A1, MCAT, MCTS1, SLC2A4, ATP8A2, WDTC1

Caption: Cardiac substrate utilization and ATP production pathways. (A) The pathway through which energy enters the myocardial cells. (B) The ETC extracts protons and promotes ATP generation. Figure 1 illustrates cardiac substrate utilization and ATP production pathways. Panel (A) depicts pathways through which energy substrates enter cardiomyocytes via specific membrane transporters. Panel (B) demonstrates how mitochondrial ETC utilizes NADH and FADH2 derived from TCA cycle oxidation to establish a proton gradient that drives ATP synthase-mediated ATP production. Both panels strictly correspond to the described biochemical processes without extraneous additions
